Formaldehyde
KEGG compound C00067
Also called: Methanal; Oxomethane; Oxomethylene; Methylene oxide; Formalin

[Properties]
Formula: CH2O
Exact mass: 30.0106
Mol weight: 30.03

[Reactions]
Methanol + Hydrogen peroxide <=> Formaldehyde + 2 H2O (R00602, EC 1.11.1.21, 1.11.1.6)
Dichloromethane + H2O <=> Formaldehyde + 2 Hydrochloric acid (R00603, EC 4.5.1.3)
Formaldehyde + NAD+ + H2O <=> Formate + NADH + H+ (R00604, EC 1.2.1.46)
Methanol + NAD+ <=> Formaldehyde + NADH + H+ (R00605, EC 1.1.1.244)
Methylamine + H2O + 2 Amicyanin <=> Formaldehyde + Ammonia + 2 Reduced amicyanin + 2 H+ (R00606, EC 1.4.9.1)
Methanol + Oxygen <=> Formaldehyde + Hydrogen peroxide (R00608, EC 1.1.3.13)
N-Methyl-L-glutamate + Acceptor + H2O <=> L-Glutamate + Formaldehyde + Reduced acceptor (R00609, EC 1.5.99.5)
Sarcosine + H2O + Oxygen <=> Glycine + Formaldehyde + Hydrogen peroxide (R00610, EC 1.5.3.1)
N6-Methyl-L-lysine + H2O + Oxygen <=> L-Lysine + Formaldehyde + Hydrogen peroxide (R00612, EC 1.5.3.4)
2 Formaldehyde + H2O <=> Formate + Methanol (R00614, EC 1.2.98.1)
Erythrulose 1-phosphate <=> Glycerone phosphate + Formaldehyde (R01014, EC 4.1.2.2)
Methanol + 2 Ferricytochrome cL <=> Formaldehyde + 2 Ferrocytochrome cL + 2 H+ (R01146, EC 1.1.2.10, 1.1.2.7)
2-Dehydropantoate <=> 3-Methyl-2-oxobutanoic acid + Formaldehyde (R01216, EC 2.1.2.11, 4.1.2.12)
N-Methyl-L-amino acid + H2O + Oxygen <=> L-Amino acid + Formaldehyde + Hydrogen peroxide (R01264, EC 1.5.3.2)
4-Methoxybenzoate + Reduced acceptor + Oxygen <=> 4-Hydroxybenzoate + Formaldehyde + Acceptor + H2O (R01306, EC 1.14.99.15)
D-Xylulose 5-phosphate + Formaldehyde <=> D-Glyceraldehyde 3-phosphate + Glycerone (R01440, EC 2.2.1.3)
Dimethylamine + H2O + Electron-transferring flavoprotein <=> Methylamine + Formaldehyde + Reduced electron-transferring flavoprotein (R01588, EC 1.5.8.1)
Methanethiol + Oxygen + H2O <=> Hydrogen sulfide + Formaldehyde + Hydrogen peroxide (R01851, EC 1.8.3.4)
Trimethylamine + H2O + Electron-transferring flavoprotein <=> Dimethylamine + Formaldehyde + Reduced electron-transferring flavoprotein (R02511, EC 1.5.8.2)
Trimethylamine N-oxide <=> Dimethylamine + Formaldehyde (R02512, EC 4.1.2.32)
N,N-Dimethylaniline N-oxide <=> N-Methylaniline + Formaldehyde (R03345, EC 4.1.2.24)
Bromochloromethane + H2O <=> Formaldehyde + Bromide + Cl- + 2 H+ (R03523, EC 3.8.1.5)
Morphine + [Oxidized NADPH---hemoprotein reductase] + Formaldehyde + H2O <=> Codeine + [Reduced NADPH---hemoprotein reductase] + Oxygen (R03697, EC 1.14.14.1)
Oripavine + 2-Oxoglutarate + Oxygen <=> Morphinone + Formaldehyde + Succinate + CO2 (R03698, EC 1.14.11.31)
Thebaine + 2-Oxoglutarate + Oxygen <=> Neopinone + Formaldehyde + Succinate + CO2 (R05126, EC 1.14.11.31)
Thebaine + 2-Oxoglutarate + Oxygen <=> Oripavine + Formaldehyde + Succinate + CO2 (R05127, EC 1.14.11.32)
Vanillate + Oxygen + NADH + H+ <=> 3,4-Dihydroxybenzoate + NAD+ + H2O + Formaldehyde (R05274, EC 1.14.13.82)
Formaldehyde + Mycothiol + NAD+ <=> S-Formylmycothiol + NADH + H+ (R05307, EC 1.2.1.-)
D-Ribulose 5-phosphate + Formaldehyde <=> D-arabino-Hex-3-ulose 6-phosphate (R05338, EC 4.1.2.43)
Methylamine + Oxygen + H2O <=> Formaldehyde + Ammonia + Hydrogen peroxide (R06154, EC 1.4.3.21)
alpha,beta-Dihydroxyethyl-TPP + Formaldehyde <=> Thiamin diphosphate + Glycerone (R06862, EC 2.2.1.3)
Glutathione + Formaldehyde <=> S-(Hydroxymethyl)glutathione (R06982, EC 4.4.1.22)
Caffeine + NADPH + Oxygen + H+ <=> 1,7-Dimethylxanthine + NADP+ + Formaldehyde + H2O (R07939, EC 1.14.13.179, 1.14.14.1)
Caffeine + NADH + H+ + Oxygen <=> 1,7-Dimethylxanthine + NAD+ + Formaldehyde + H2O (R07954, EC 1.14.13.179)
Caffeine + NADH + H+ + Oxygen <=> Theobromine + NAD+ + Formaldehyde + H2O (R07955, EC 1.14.13.178)
Caffeine + NADPH + H+ + Oxygen <=> Theobromine + NADP+ + Formaldehyde + H2O (R07956, EC 1.14.13.178)
1,7-Dimethylxanthine + NADH + H+ + Oxygen <=> 7-Methylxanthine + NAD+ + Formaldehyde + H2O (R07957, EC 1.14.13.178)
1,7-Dimethylxanthine + NADPH + H+ + Oxygen <=> 7-Methylxanthine + NADP+ + Formaldehyde + H2O (R07958, EC 1.14.13.178)
1,7-Dimethylxanthine + NADH + H+ + Oxygen <=> 1-Methylxanthine + NAD+ + Formaldehyde + H2O (R07959, EC 1.13.12.-)
1,7-Dimethylxanthine + NADPH + H+ + Oxygen <=> 1-Methylxanthine + NADP+ + Formaldehyde + H2O (R07960, EC 1.13.12.-)
Theobromine + NADH + H+ + Oxygen <=> 7-Methylxanthine + NAD+ + Formaldehyde + H2O (R07961, EC 1.14.13.179)
Theobromine + NADPH + H+ + Oxygen <=> 7-Methylxanthine + NADP+ + Formaldehyde + H2O (R07962, EC 1.14.13.179)
Theobromine + NADH + H+ + Oxygen <=> 3-Methylxanthine + NAD+ + Formaldehyde + H2O (R07963, EC 1.13.12.-)
Theobromine + NADPH + H+ + Oxygen <=> 3-Methylxanthine + NADP+ + Formaldehyde + H2O (R07964, EC 1.13.12.-)
7-Methylxanthine + NADH + H+ + Oxygen <=> Xanthine + NAD+ + Formaldehyde + H2O (R07965, EC 1.14.13.128)
7-Methylxanthine + NADPH + H+ + Oxygen <=> Xanthine + NADP+ + Formaldehyde + H2O (R07966, EC 1.14.13.128)
3-Methylxanthine + NADH + H+ + Oxygen <=> Xanthine + NAD+ + Formaldehyde + H2O (R07967, EC 1.14.13.179)
3-Methylxanthine + NADPH + H+ + Oxygen <=> Xanthine + NADP+ + Formaldehyde + H2O (R07968, EC 1.14.13.179)
1-Methylxanthine + NADH + H+ + Oxygen <=> Xanthine + NAD+ + Formaldehyde + H2O (R07969, EC 1.14.13.178)
1-Methylxanthine + NADPH + H+ + Oxygen <=> Xanthine + NADP+ + Formaldehyde + H2O (R07970, EC 1.14.13.178)
Caffeine + NADH + H+ + Oxygen <=> Theophylline + NAD+ + Formaldehyde + H2O (R07971, EC 1.13.12.-)
Caffeine + NADPH + H+ + Oxygen <=> Theophylline + NADP+ + Formaldehyde + H2O (R07972, EC 1.13.12.-)
Theophylline + NADH + H+ + Oxygen <=> 3-Methylxanthine + NAD+ + Formaldehyde + H2O (R07973, EC 1.14.13.178)
Theophylline + NADPH + H+ + Oxygen <=> 3-Methylxanthine + NADP+ + Formaldehyde + H2O (R07974, EC 1.14.13.178)
Theophylline + NADH + H+ + Oxygen <=> 1-Methylxanthine + NAD+ + Formaldehyde + H2O (R07975, EC 1.14.13.179)
Theophylline + NADPH + H+ + Oxygen <=> 1-Methylxanthine + NADP+ + Formaldehyde + H2O (R07976, EC 1.14.13.179)
5,6,7,8-Tetrahydromethanopterin + Formaldehyde <=> 5,10-Methylenetetrahydromethanopterin + H2O (R08058, EC 4.2.1.147)
Codeine + [Reduced NADPH---hemoprotein reductase] + Oxygen <=> Norcodeine + Formaldehyde + [Oxidized NADPH---hemoprotein reductase] + H2O (R08264, EC 1.14.14.-)
Morphine + [Reduced NADPH---hemoprotein reductase] + Oxygen <=> Normorphine + Formaldehyde + [Oxidized NADPH---hemoprotein reductase] + H2O (R08265, EC 1.14.14.1)
Tetrahydrofolate + Formaldehyde <=> 5,10-Methylenetetrahydrofolate + H2O (R09093)
5,5'-Dehydrodivanillate + Oxygen + NADPH + H+ <=> 2,2',3-Trihydroxy-3'-methoxy-5,5'-dicarboxybiphenyl + NADP+ + H2O + Formaldehyde (R09275)
Codeine + 2-Oxoglutarate + Oxygen <=> Morphine + Formaldehyde + Succinate + CO2 (R09402, EC 1.14.11.32)
4-[(Hydroxymethyl)nitrosoamino]-1-(3-pyridinyl)-1-butanone <=> 4-(Nitrosoamino)-1-(3-pyridinyl)-1-butanone + Formaldehyde (R09431)
alpha-[3-[(Hydroxymethyl)nitrosoamino]propyl]-3-pyridinemethanol <=> alpha-[3-(Nitrosoamino)propyl]-3-pyridinemethanol + Formaldehyde (R09432)
Protein N6,N6-dimethyl-L-lysine + 2-Oxoglutarate + Oxygen <=> Protein N6-methyl-L-lysine + Succinate + Formaldehyde + CO2 (R09510, EC 1.14.11.27, 1.14.11.65)
Protein N6-methyl-L-lysine + 2-Oxoglutarate + Oxygen <=> Protein lysine + Succinate + Formaldehyde + CO2 (R09511, EC 1.14.11.27, 1.14.11.65)
Methanesulfonic acid + NADH + H+ + Oxygen <=> Formaldehyde + NAD+ + Sulfite + H2O (R09513, EC 1.14.13.111)
Methanol + N,N-Dimethyl-4-nitrosoaniline <=> Formaldehyde + 4-(Hydroxylamino)-N,N-dimethylaniline (R09553, EC 1.1.99.37)
Dimethyl sulfide + Oxygen + NADH + H+ <=> Methanethiol + Formaldehyde + NAD+ + H2O (R09786, EC 1.14.13.131)
Protein N6,N6-dimethyl-L-lysine + 2 2-Oxoglutarate + 2 Oxygen <=> Protein lysine + 2 Succinate + 2 Formaldehyde + 2 CO2 (R10056, EC 1.14.11.27, 1.14.11.65)
4-Methylaminobutyrate + Oxygen + H2O <=> 4-Aminobutanoate + Formaldehyde + Hydrogen peroxide (R10102, EC 1.5.3.19)
Dimethyl sulfone + 2 Reduced FMN + 2 Oxygen <=> Methanesulfonic acid + Formaldehyde + 2 FMN + 2 H2O (R10203, EC 1.14.14.35)
Methanesulfonic acid + Reduced FMN + Oxygen <=> FMN + Sulfite + H2O + Formaldehyde (R10206, EC 1.14.14.34, 1.14.14.5)
Formaldehyde + Mycothiol <=> S-(Hydroxymethyl)mycothiol (R10302)
Heme + 5 Reduced acceptor + 4 Oxygen <=> 5-Oxo-delta-bilirubin + Fe2+ + Formaldehyde + 5 Acceptor + 4 H2O (R10468, EC 1.14.99.48)
Heme + 5 Reduced acceptor + 4 Oxygen <=> 15-Oxo-beta-bilirubin + Fe2+ + Formaldehyde + 5 Acceptor + 4 H2O (R10510, EC 1.14.99.48)
DNA 6-methylaminopurine + 2-Oxoglutarate + Oxygen <=> DNA adenine + Formaldehyde + Succinate + CO2 (R11345, EC 1.14.11.51)
Dimethyl sulfone + Reduced FMN + Oxygen <=> Methanesulfinic acid + Formaldehyde + FMN + H2O (R11457, EC 1.14.14.35)
Dimethylamine + NADPH + H+ + Oxygen <=> Methylamine + Formaldehyde + NADP+ + H2O (R11805, EC 1.14.13.238)
L-Tyrosine + D-Ribulose 5-phosphate <=> (2S)-3-(4-Hydroxyphenyl)-2-isocyanopropanoate + Hydroxyacetone + Formaldehyde + Orthophosphate + H2O (R12150, EC 4.1.99.24)
L-Tryptophan + D-Ribulose 5-phosphate <=> (2S)-3-(1H-Indol-3-yl)-2-isocyanopropanoate + Hydroxyacetone + Formaldehyde + Orthophosphate + H2O (R12151, EC 4.1.99.25)
o-Methoxyphenol + [Reduced NADPH---hemoprotein reductase] + Oxygen <=> Catechol + [Oxidized NADPH---hemoprotein reductase] + Formaldehyde + H2O (R12301, EC 1.14.14.-)
4-Chloro-L-lysine + Reduced acceptor + Oxygen <=> 2-Amino-4-chloro-4-pentenoic acid + Acceptor + Formaldehyde + Ammonia + H2O (R12408, EC 1.14.99.-)
Protein N6,N6,N6-trimethyl-L-lysine + 2 2-Oxoglutarate + 2 Oxygen <=> Protein N6-methyl-L-lysine + 2 Succinate + 2 Formaldehyde + 2 CO2 (R12459, EC 1.14.11.66, 1.14.11.68)
Protein N6,N6,N6-trimethyl-L-lysine + 2-Oxoglutarate + Oxygen <=> Protein N6,N6-dimethyl-L-lysine + Succinate + Formaldehyde + CO2 (R12460, EC 1.14.11.66, 1.14.11.67)
Protein N6,N6,N6-trimethyl-L-lysine + 3 2-Oxoglutarate + 3 Oxygen <=> Protein lysine + 3 Succinate + 3 Formaldehyde + 3 CO2 (R12461, EC 1.14.11.67)
Protein N6,N6-dimethyl-L-lysine + 2 Acceptor + 2 H2O <=> Protein lysine + 2 Formaldehyde + 2 Reduced acceptor (R12462, EC 1.14.99.66)
Protein N6,N6-dimethyl-L-lysine + Acceptor + H2O <=> Protein N6-methyl-L-lysine + Formaldehyde + Reduced acceptor (R12463, EC 1.14.99.66)
Protein N6-methyl-L-lysine + Acceptor + H2O <=> Protein lysine + Formaldehyde + Reduced acceptor (R12464, EC 1.14.99.66)
Stachydrine + NADH + H+ + Oxygen <=> N-Methyl-L-proline + Formaldehyde + NAD+ + H2O (R12511, EC 1.14.13.247)
Stachydrine + NADPH + H+ + Oxygen <=> N-Methyl-L-proline + Formaldehyde + NADP+ + H2O (R12512, EC 1.14.13.247)
N,N-Dimethyl-N'-phenylurea compound + Reduced ferredoxin + Oxygen + H+ <=> N-Methyl-N'-phenylurea compound + Oxidized ferredoxin + Formaldehyde + H2O (R12673, EC 1.14.15.38)
Betaine + NADH + H+ + Oxygen <=> N,N-Dimethylglycine + NAD+ + Formaldehyde + H2O (R13016, EC 1.14.13.251)
N,N-Dimethylglycine + 2 Oxidized ferredoxin + H2O <=> Sarcosine + Formaldehyde + 2 Reduced ferredoxin + 2 H+ (R13028, EC 1.5.7.3)
Sarcosine + 2 Oxidized ferredoxin + H2O <=> Glycine + Formaldehyde + 2 Reduced ferredoxin + 2 H+ (R13029, EC 1.5.7.3)
4-Vinylguaiacol + Oxygen <=> 4-Hydroxy-3-methoxy-benzaldehyde + Formaldehyde (R13379, EC 1.13.11.94)
4-Hydroxystyrene + Oxygen <=> 4-Hydroxybenzaldehyde + Formaldehyde (R13380, EC 1.13.11.94)

[Pathways]
Chloroalkane and chloroalkene degradation (map00625)
Methane metabolism (map00680)
Metabolic pathways (map01100)
Microbial metabolism in diverse environments (map01120)
Carbon metabolism (map01200)

[Modules]
Methane oxidation, methanotroph, methane => formaldehyde (M00174)
Formaldehyde assimilation, xylulose monophosphate pathway (M00344)
Formaldehyde assimilation, ribulose monophosphate pathway (M00345)

[Comment]
Same as: D00017

[Cross-references]
CAS: 50-00-0
PubChem: 3367
ChEBI: 16842
PDB-CCD: FOR[PDBj]
J-GLOBAL: J2.294B
